Organism: Enterobacteriales
Source: RegPrecise 3
Regulator type: Transcription factor
Regulation mode: repressor
Genomes: Salmonella typhimurium LT2 (16 genes); Yersinia pestis KIM (12 genes); Erwinia carotovora subsp. atroseptica SCRI1043 (25 genes); Photorhabdus luminescens subsp. laumondii TTO1 (14 genes); Klebsiella pneumoniae subsp. pneumoniae MGH 78578 (29 genes); Citrobacter koseri ATCC BAA-895 (26 genes); Serratia proteamaculans 568 (26 genes); Enterobacter sp. 638 (29 genes); Edwardsiella tarda EIB202 (10 genes); Escherichia coli str. K-12 substr. MG1655 (20 genes); Proteus mirabilis HI4320 (13 genes); Erwinia amylovora ATCC 49946 (17 genes)
Most common sites: GGACATCT-(0)-AAACTTCT, AGACGTCT-(0)-GGATGCCT, GGATGTCT-(0)-AAACGTTT, AGATGTAT-(0)-TGACGTCT, GGAAGTAT-(0)-AGATGTCC, AGACGTCT-(0)-AAACGTAT

Regulated gene orthologs, most conserved first:
- metA (Homoserine O-succinyltransferase (EC 2.3.1.46)): 12 of 12 genomes (STM4182, y0013, ECA3992, plu4397, KPN_04394, CKO_03907, Spro_4504, Ent638_0217, ETAE_3190, b4013, PMI2765, EAM_0250)
- metN (Methionine ABC transporter ATP-binding protein): 12 of 12 genomes (STM0247, y3104, ECA3524, plu0697, KPN_00213, CKO_03166, Spro_3753, Ent638_0737, ETAE_0553, b0199, PMI2259, EAM_0849)
- metI (Methionine ABC transporter permease protein): 12 of 12 genomes (STM0246, y3105, ECA3525, plu0696, KPN_00212, CKO_03167, Spro_3754, Ent638_0736, ETAE_0552, b0198, PMI2260, EAM_0848)
- metQ (Methionine ABC transporter substrate-binding protein): 12 of 12 genomes (STM0245, y3106, ECA3526, plu0695, KPN_00211, CKO_03168, Spro_3755, Ent638_0735, ETAE_0551, b0197, PMI2261, EAM_0847)
- metL (Aspartokinase (EC 2.7.2.4) / Homoserine dehydrogenase (EC 1.1.1.3)): 12 of 12 genomes (STM4101, y0303, ECA4251, plu4755, KPN_04234, CKO_03054, Spro_4785, Ent638_4034, ETAE_3429, b3940, PMI3224, EAM_0134)
- metF (5,10-methylenetetrahydrofolate reductase (EC 1.5.1.20)): 12 of 12 genomes (STM4105, y0304, ECA4244, plu4754, KPN_04239, CKO_03051, Spro_4784, Ent638_4033, ETAE_3485, b3941, PMI2932, EAM_0135)
- metE (5-methyltetrahydropteroyltriglutamate--homocysteine methyltransferase (EC 2.1.1.14)): 12 of 12 genomes (STM3965, y0442, ECA0181, plu4420, KPN_04325, CKO_00171, Spro_0242, Ent638_3967, ETAE_0142, b3829, PMI3529, EAM_0198)
- metK (S-adenosylmethionine synthetase (EC 2.5.1.6)): 12 of 12 genomes (STM3090, y3314, ECA3920, plu3683, KPN_03375, CKO_04317, Spro_3974, Ent638_3346, ETAE_2964, b2942, PMI2095, EAM_2826)
- metJ (S-adenosylmethionine-responsive transcriptional repressor MetJ): 11 of 12 genomes (STM4099, ECA4253, plu4757, KPN_04232, CKO_03057, Spro_4787, Ent638_4036, ETAE_3431, b3938, PMI3222, EAM_0132)
- metR (Homocysteine-responsive transcriptional regulator of methionine metabolism, LysR family): 11 of 12 genomes (STM3964, y0441, ECA0180, plu4421, KPN_04324, CKO_00170, Spro_0241, Ent638_3968, b3828, PMI3528, EAM_0197)
- metB (Cystathionine gamma-synthase (EC 2.5.1.48)): 11 of 12 genomes (STM4100, ECA4252, plu4756, KPN_04233, CKO_03055, Spro_4786, Ent638_4035, ETAE_3430, b3939, PMI3223, EAM_0133)
- btuB (TonB-dependent outer membrane transporter for vitamin B12): 8 of 12 genomes (y0325, ECA4238, plu4735, KPN_04255, Spro_4770, Ent638_4020, b3966, PMI3246)
- mtnE (Methionine aminotransferase): 7 of 12 genomes (STM0603, ECA3488, KPN_00645, CKO_02559, Spro_0941, Ent638_1144, b0600)
- metC (Cystathionine beta-lyase (EC 4.4.1.8)): 6 of 12 genomes (STM3161, KPN_03428, CKO_04402, Spro_4212, Ent638_3418, b3008)
- metE2 (Methionine synthase II, vitamin-B12 independent (EC 2.1.1.14)): 6 of 12 genomes (ECA1113, KPN_01615, CKO_01563, Spro_1044, Ent638_1987, EAM_0952)
- mtnA (Methylthioribose-1-phosphate isomerase (EC 5.3.1.23)): 6 of 12 genomes (ECA3477, KPN_00627, CKO_03974, Spro_0945, Ent638_1140, EAM_0888)
- mtnB (Methylthioribulose-1-phosphate dehydratase (EC 4.2.1.109)): 6 of 12 genomes (ECA3487, KPN_00634, CKO_03971, Spro_0942, Ent638_1143, EAM_0885)
- mtnC (2,3-diketo-5-methylthiopentyl-1-phosphate enolase-phosphatase (EC 3.1.3.77)): 6 of 12 genomes (ECA3486, KPN_00644, CKO_03972, Spro_0943, Ent638_1142, EAM_0886)
- mtnD (1,2-dihydroxy-3-keto-5-methylthiopentene dioxygenase (EC 1.13.11.54)): 6 of 12 genomes (ECA3485, KPN_00643, CKO_03973, Spro_0944, Ent638_1141, EAM_0887)
- mtnK (5-methylthioribose kinase (EC 2.7.1.100)): 6 of 12 genomes (ECA3476, KPN_00626, CKO_03975, Spro_0946, Ent638_1139, EAM_0889)
- ahpC (Alkyl hydroperoxide reductase protein C (EC 1.6.4.-)): 5 of 12 genomes (STM0608, KPN_00650, CKO_02554, Ent638_1145, b0605)
- mtnZ (Predicted methylthioribose ABC transporter, substrate-binding protein): 5 of 12 genomes (y2651, ECA1405, KPN_00624, CKO_03979, Ent638_1137)
- mmuP (S-methylmethionine transporter): 5 of 12 genomes (ECA2798, KPN_00309, Spro_3470, Ent638_0827, b0260)
- mmuM (Homocysteine S-methyltransferase (EC 2.1.1.10)): 5 of 12 genomes (ECA2797, KPN_00310, Spro_3471, Ent638_0828, b0261)
- mtnX (Predicted methylthioribose ABC transporter, ATP-binding protein): 5 of 12 genomes (ECA2719, KPN_00622, CKO_03981, Spro_3218, Ent638_1135)
- mtnY (Predicted methylthioribose ABC transporter, permease protein): 5 of 12 genomes (ECA2720, KPN_00623, CKO_03980, Spro_3219, Ent638_1136)
- COG5276 (Hypothetical protein, COG5276 family): 4 of 12 genomes (y2652, ECA1404, KPN_00625, Ent638_1138)
- ybdH (Uncharacterized oxidoreductase YbdH): 3 of 12 genomes (STM0602, CKO_02560, b0599)
- ahpF (Alkyl hydroperoxide reductase protein F (EC 1.6.4.-)): 3 of 12 genomes (STM0609, KPN_00651, b0606)
- mccA (Cystathionine beta-synthase (EC 4.2.1.22)): 3 of 12 genomes (plu0524, Spro_1627, Ent638_1770)
- mccB (Cystathionine gamma-lyase (EC 4.4.1.1)): 3 of 12 genomes (plu0523, Spro_1626, Ent638_1769)
- folE (GTP cyclohydrolase I (EC 3.5.4.16) type 1): 3 of 12 genomes (KPN_02591, CKO_00638, b2153)
- CKO_03982 (hypothetical protein): 1 of 12 genomes (CKO_03982)
- metQ2 (Methionine ABC transporter substrate-binding protein): 1 of 12 genomes (PMI3020)

Regulog: MetJ - Enterobacteriales
Biological process: Methionine metabolism; Methionine biosynthesis
Effector: S-adenosylmethionine
Regulator family: MetJ
